2'-hydroxy-4-methoxychalcone
Homo sapiens, Comparative Toxicogenomics Database, MeSH C031742

Effects on cell and tissue processes:
- 2'-hydroxy-4-methoxychalcone results in decreased glutathione transferase activity, in Erythrocytes (PMID 29473699)
